Reaction: Isobutyryl-L-carnitine <-> Isobutyryl-L-carnitine (SABIO-RK)

Mus musculus: enzyme, Slc22a1 (O08966). Source: Amino acids in transmembrane helix 1 confer major functional differences between human and mouse orthologs of the polyspecific membrane transporter OCT1 (PMID 35469921).
  - Isobutyryl-L-carnitine => Isobutyryl-L-carnitine